 IGVH mutations in chronic lymphocytic leukemia. (SBML model, repository KevinJChen/cellcollective) (part 1 of 2)

Publication: PMID 26088082

BACKGROUND: Chronic lymphocytic leukemia (CLL) is an incurable malignancy of mature B-lymphocytes, characterized as being a heterogeneous disease with variable clinical manifestation and survival. Mutational statuses of rearranged immunoglobulin heavy chain variable (IGVH) genes has been consider one of the most important prognostic factors in CLL, but despite of its proven value to predict the course of the disease, the regulatory programs and biological mechanisms responsible for the differences in clinical behavior are poorly understood. METHODS: In this study, (i) we performed differential gene expression analysis between the IGVH statuses using multiple and independent CLL cohorts in microarrays platforms, based on this information, (ii) we constructed a simplified protein-protein interaction (PPI) network and (iii) investigated its structure and critical genes. This provided the basis to (iv) develop a Boolean model, (v) infer biological regulatory mechanism and (vi) performed perturbation simulations in order to analyze the network in dynamic state. RESULTS: The result of topological analysis and the Boolean model showed that the transcriptional relationships of IGVH mutational status were determined by specific regulatory proteins (PTEN, FOS, EGR1, TNF, TGFBR3, IFGR2 and LPL). The dynamics of the network was controlled by attractors whose genes were involved in multiple and diverse signaling pathways, which may suggest a variety of mechanisms related with progression occurring over time in the disease. The overexpression of FOS and TNF fixed the fate of the system as they can activate important genes implicated in the regulation of process of adhesion, apoptosis, immune response, cell proliferation and other signaling pathways related with cancer. CONCLUSION: The differences in prognosis prediction of the IGVH mutational status are related with several regulatory hubs that determine the dynamic of the system.

Compartments: cytosol

Species
- IFNGR2: symbol S_1; initial 0; levels 0-1. Interferon gamma receptor 2 (interferon gamma transducer 1) Gene ID: 3460 Gene: IFNGR2 UniProt ID: P38484 IFNGR2 is part of the receptor for interferon gamma and is required for signal transduction.
- LPL: symbol S_2; initial 0; levels 0-1. UniProt ID: P06858 Gene: LPL Gene ID: 4023 Lipoprotein lipase LPL hydrolyzes triglycerides of circulating chylomicrons and low density lipoproteins.
- APLP2: symbol S_3; initial 0; levels 0-1. Gene ID: 334 Amyloid beta (A4) precursor-like protein 2 UniProt ID: Q06481 Gene: APLP2 APLP2 is supected to play a role in regulating hemostasis.
- RUNX3: symbol S_4; initial 0; levels 0-1. Gene ID: 864 UniProt ID: Q13761 Gene: RUNX3 Runt-related transcription factor 3 CBF binds to a number of enhancers and promoters including T-cell receptor enhancers and GM-CSF promoters.
- NAB1: symbol S_5; initial 0; levels 0-1. Gene ID: 4664 NGFI-A binding protein 1 (EGR1 binding protein 1) Gene: NAB1 UniProt ID: Q13506 NAB1 acts as transcriptional repressor for the sinc finger transcription factors EGR1 and EGR2.
- PCNA: symbol S_6; initial 0; levels 0-1. Proliferating cell nuclear antigen Gene ID: 5111 Gene: PCNA UniProt ID: P12004 PCNA is an auxiliary protein of DNA polymerase delta. PCNA plays a role in the control of eukaryotic DNA replication during elongation of the leading strand by increasing the plymerase's processibility.
- FYN: symbol S_7; initial 0; levels 0-1. Gene ID: 2534 FYN oncogene related to SRC, FGR, and YES Gene: FYN UniProt ID: P06241 FYN aids in regulating intracellular calcium levels and has been suggested to control cell growth.
- MIF: symbol S_8; initial 0; levels 0-1. Gene ID: 4282 UniProt ID: P14174 Macrophage migration inhibitory factor (glycosylation-inhibiting factor) Gene: MIF MIF is a pro-inflammatory cytokine that aids the immune response against bacterial pathogens.
- HSP90AA1: symbol S_9; initial 0; levels 0-1. Gene ID: 3320 Heat shock protein 90kDa alpha (cytosolic), class A member 1 Gene: HSP90AA1 UniProt ID: P07900 HSP90AA1 is a molecular chaperone that has ATPase activity.
- PRKCA: symbol S_10; initial 0; levels 0-1. Protein kinase C, alpha Gene ID: 5578 Gene: PRKCA UniProt ID: P17252 PRKCA is a serine/threonine protein kinase that is calcium- activated and phospholipid- and diacylglycerol (DAG)-dependent.
- CREM: symbol S_11; initial 0; levels 0-1. Gene ID: 1390 cAMP responsive element modulator Gene: CREM UniProt ID: Q03060 CREM is a transcriptional regulator that binds to the cAMP response element (CRE), which is found in many vi ral and cellular promoters. CREM is known to aid in spermatogenesis and is speculated to be involved in spermatid maturation.
- MYL9: symbol S_12; initial 0; levels 0-1. Gene ID: 10398 Myosin, light chain 9, regulatory Gene: MYL9 UniProt ID: P24844 The myosin regulatory subunit is important in regulating smooth muscle and nonmuscle cell contraction via phosphorylation.
- PRF1: symbol S_13; initial 0; levels 0-1. Perforin 1 (pore forming protein) Gene ID: 5551 Gene: PRF1 UniProt ID: P14222 PRF1 contributes to cytolysis and apoptosis by binding to target cell membranes and forming pores. PRF1 performs this function in the presence of calcium.
- H2AFX: symbol S_14; initial 0; levels 0-1. Gene ID: 3014 H2A histone family, member X Gene: H2AFX UniProt ID: P16104 H2AFX is a variant of histone H2A, which replaces conventional H2A.
- CASP3: symbol S_15; initial 0; levels 0-1. Gene ID: 836 Caspase 3, apoptosis-related cysteine peptidase Gene: CASP3 UniProt ID: P42574 CASP3 plays a role in the activation of the caspase cascade responsible for apoptosis.
- MARCKS: symbol S_16; initial 0; levels 0-1. Gene ID: 4082 myristoylated alanine-rich protein kinase C substrate Gene: MARCKS UniProt ID: P29966 MARCKS is a filamentous actin cross-linking protein that binds to calmodulin actin and synapsin. MARCKS is the primary substrate for protein kinase C.
- ADM: symbol S_17; initial 0; levels 0-1. ADM and PAMP act as hypotensive and vasodilatator agents. Both meidate the loss of plasma volume in the brain and pituitary gland and inhibit aldosterone secretion. Gene ID: 133 Adrenomedullin Gene: ADM UniProt ID: P35318
- CD63: symbol S_18; initial 0; levels 0-1. CD63 plays a role in early stages of melanoma tumor progression. Gene: CD63 CD63 molecule UniProt ID: P08962 Gene ID: 967
- CSDA: symbol S_19; initial 0; levels 0-1. Gene ID: 8531 Cold shock domain protein A pseudogene 1 Gene: YBX3 UniProt ID: P16989 CSDA binds to the GM-CSF promoter and may act as a repressor.
- HDAC9: symbol S_20; initial 0; levels 0-1. Gene ID: 9734 histone deacetylase 9 Gene: HDAC9 UniProt ID: Q9UKV0 HDAC9 deacetylates lysine residues on the N-terminal part of the core histones (H2A, H2B, H3, and H4).
- ILK: symbol S_21; initial 0; levels 0-1. Gene ID: 3611 Integrin-linked kinase Gene: ILK UniProt ID: Q13418 ILK regulates integrin-mediated signal transduction. ILK is the adhesion protein of the ILK-PINCH complex.
- FRK: symbol S_22; initial 0; levels 0-1. Gene ID: 2444 Fyn-related kinase Gene: FRK UniProt ID: P42685 FRK phosphorylates PTEN on 'Tyr-336', which results in its upregulation.
- CHST2: symbol S_23; initial 0; levels 0-1. Gene ID: 9435 Carbohydrate (N-acetylglucosamine-6-O) sulfotransferase 2 Gene: CHST2 UniProt ID: Q9Y4C5 CHST2 catalyzes the transfer of sulfate to N-acetylglucosamine residues.
- HIST1H3H: symbol S_24; initial 0; levels 0-1. Gene ID: 8350 Histone H3.1 Gene: HIST1H3A UniProt ID: P68431 HIST1H3H is a core component of the nucleosome.
- AKAP12: symbol S_25; initial 0; levels 0-1. Gene ID: 9590 A kinase (PRKA) anchor protein 12 UniProt ID: Q02952 Gene: AKAP12 AKAP12 is an anchoring protein that meidates the subcellular compartmentation of protein kinase A (PKA) and protein kinase C (PKC).
- CCND2: symbol S_26; initial 0; levels 0-1. G1/S-specific cyclin-D2 Gene ID: 894 Gene: CCND2 UniProt ID: P30279 CCND2 is a part of the cyclin D2-CDK4 complex. CCND2 inhibits members of the retinoblastoma protein family, such RB1, via phosphorylation. This in turn regulates the cell-cycle during G(1)/S transition.
- NOTCH2: symbol S_27; initial 0; levels 0-1. Neurogenic locus notch homolog protein 2 Gene ID: 4853 Gene: NOTCH2 UniProt ID: Q04721 NOTCH2 is a receptor for membrane-bound ligands Jagged1, Jagged2, and Delta1. This interaction regulates cell-fate deternination.
- TCF3: symbol S_28; initial 0; levels 0-1. Gene ID: 6929 Transcription factor 3 Gene: TCF3 UniProt ID: P15923 TCF3 plays a role in determining tissue-specific cell fate during embryogenesis.
- APP: symbol S_29; initial 0; levels 0-1. Gene ID: 351 amyloid beta (A4) precursor protein Gene: APP UniProt ID: P05067 N-APP triggers caspase activation and degeneration of both neuronal cell bodies (via caspase-3) and axons (via caspase-6) by binding to TNFRSF21.
- CNR1: symbol S_30; initial 0; levels 0-1. Gene ID: 1268 cannabinoid receptor 1 (brain) Gene: CNR1 UniProt ID: P21554 CNR1 regulates cannabinoid-induced CNA effects by inhibiting adenylate cyclase and L-type Ca(2+) channel current.
- BMI1: symbol S_31; initial 0; levels 0-1. Gene ID: 648 BMI1 polycomb ring finger oncogene Gene: BMI1 UniProt ID: P35226 BMI1 is a part of the polycomb group multiprotein PRC1 complex. This complex is needed to maintain the repressive state of many genes, including Hox genes, via chromatin remodeling and histone modification. This complex mediates the monoubiquitination of histone H2A 'Lys-119'.
- CD70: symbol S_32; initial 0; levels 0-1. Gene ID: 970 CD70 molecule Gene: CD70 UniProt ID: P32970 CD70 binds to CD27. CD70 is important in T-cell activation and proliferation.
- LIG1: symbol S_33; initial 0; levels 0-1. Ligase I, DNA, ATP-dependent Gene ID: 3978 Gene: LIG1 UniProt ID: P18858 LIG1 is a DNA ligase that seals the nicks in double-stranded DNA during DNA replication, DNA recomination, and DNA repair.
- CD74: symbol S_34; initial 0; levels 0-1. CD74 molecule Gene ID: 972 Gene: CD74 UniProt ID: P04233 CD74 is important MHC class II antigen processing. CD74 stabilizes peptide-free class II heterodimers and directs their trasnport from the endoplasmic reticulum to the loading area for class II MHC.
- DPP4: symbol S_35; initial 0; levels 0-1. Gene ID: 1803 Dipeptidyl Peptidase IV (DPP-IV) Gene: DPP4 UniProt ID: P27487 DPP4 is a ubiquitous, membrane-bound protein that plays a role in metabolism, cancer growth, and cell adhesion.
- JAK1: symbol S_36; initial 0; levels 0-1. Gene ID: 3716 Janus kinase 1 Gene: JAK1 UniProt ID: P23458 JAK1 is a tyrosine kinase that participates in the IFN-alpha/beta/gamma signal pathway. JAK1 acts as a kinase partner for the interleukin (IL)-2 receptor.
- TNFRSF1B: symbol S_37; initial 0; levels 0-1. Gene ID: 7133 UniProt ID: P20333 Gene: TNFRSF1B Tumor necrosis factor receptor superfamily, member 1B TNFRSFIB is a cytokine secreted by macrophages. TNFRSIF binds to TNFRSF1A/TNFR1 and TNFRSF1B/TNFBR and can induce cell death in certain certain tumor cell llines.
- TNF: symbol S_38; initial 0; levels 0-1. Gene ID: 7124 Tumor necrosis factor (TNF superfamily, member 2) Gene: TNF UniProt ID: P01375 TNF is a cytokine that is mainly secreted by macrophages. TNF binds to TNFRSF1A/TNFR1 and TNFRSF1B/TNFBR and can induce cell death in certain tumor cell lines.
- CUL5: symbol S_39; initial 0; levels 0-1. Gene ID: 8065 Cullin 5 Gene: CUL5 UniProt ID: Q93034 CUL5 is an integral part of the multiple SCF-like ECS E3 ubiquitin protein ligase complex. CUL5 acts as a scaffo ld protein that may contribute to ubiquitin-mediated proteasomal degradation by positioning the substrate and the ubiquitin- conjugating enzyme.
- AICDA: symbol S_40; initial 0; levels 0-1. Gene ID: 57379 Activation-induced cytidine deaminase UniProt ID: Q9GZX7 Gene: AICDA AICDA is an RNA-editing deaminase that is involved in somatic hypermutation gene conversion and class-switch recombination. AICDA is needed for B-cell terminal differentiation.
- IL7: symbol S_41; initial 0; levels 0-1. Gene ID: 3574 Interleukin 7 Gene: IL7 UniProt ID: P13232 IL7 is a hematopoeitic growth factor that stimulates the proliferation of lymphoid progenitors. IL7 also plays a role in B-cell maturation.
- AFF1: symbol S_42; initial 0; levels 0-1. UniProt ID: P51825 Gene ID: 4299 AF4/FMR2 family, member 1 Gene: AFF1 Gene ID: 4299 AFF1 has transcription factor activity and is associated with diseases like leukemia, acute lymphoblastic 3, and chronic neutrophilic leukemia.
- CSNK2A2: symbol S_43; initial 0; levels 0-1. Gene ID: 1459 Casein kinase 2, alpha prime polypeptide Gene: CSNK2A2 UniProt ID: P19784 CSNK2A2, like all casein kinases, utilize acidic proteins like casein as substrates.
- VDR: symbol S_44; initial 0; levels 0-1. Gene ID: 7421 Vitamin D (1,25- dihydroxyvitamin D3) receptor Gene: VDR UniProt ID: P11473 VDR is a nuclear hormone receptor. Regulation of vitamin D3 is mediated by different transcription factors that contol the expression of hormone sensitive genes.
- HSP90B1: symbol S_45; initial 0; levels 0-1. Gene ID: 7184 Heat shock protein 90kDa beta (Grp94), member 1 Gene: HSP90B1 UniProt ID: P14625 HSP90B1 is a molecular chaperone that processes and transports secreted proteins, aids in endoplasmic reticulum associated degradation, and has ATPase activity.
- CD79A: symbol S_46; initial 0; levels 0-1. Gene ID: 973 CD79a molecule, immunoglobulin-associated alpha Gene: CD79A UniProt ID: P11912 CD79A with CD79B is needed for initiation of the signal transduction cascade. This is activated by the binding of antigen to the B-cell receptor complex (BCR), which leads to pathogen internalization and antigen presentation.
- CTSB: symbol S_47; initial 0; levels 0-1. Gene ID: 1508 Cathepsin B Gene: CTSB UniProt ID: P07858 CTSB is a thiol protease which is suspected to play a role in intracellular degradation and protein turnover.CTSB has also been implicated in tumor progression.
- PAX3: symbol S_48; initial 0; levels 0-1. Paired box protein Pax-3 Gene: PAX3 UniProt ID: P23760 Gene ID: 5077
- BLNK: symbol S_49; initial 0; levels 0-1. Gene ID: 29760 2 B-cell linker Gene: BLNK UniProt ID: Q8WV28 BLNK is a central linker protein that regulates the biological outcome of B-cell function and development. BLNK aids In the activation of ERK/EPHBMAP kinase p38 and JNK and is important for the activation of NF-kappa-B and NFAT.
- FOS: symbol S_50; initial 0; levels 0-1. Gene ID: 2353 FBJ murine osteosarcoma viral oncogene homolog Gene: FOS UniProt ID: P01100 FOS is important for regulating the development of cells responsible to form and maintain the skeleton.
- CD81: symbol S_51; initial 0; levels 0-1. CD81 forms a complex with Leu-13 protein that is possibly involved in signal transduction. Gene ID: 975 CD81 molecule Gene: CD81 UniProt ID: P60033
- GSK3B: symbol S_52; initial 0; levels 0-1. Gene ID: 2932 glycogen synthase kinase 3 beta Gene: GSK3B UniProt ID: P49841 GSK3B plays a role in the Wnt signalling pathway. GSK3B phosphorylates JUN, MUC1, CTNNB1.
- IGF1R: symbol S_53; initial 0; levels 0-1. Insulin-like growth factor 1 receptor Gene ID: 3480 Gene: IGF1R UniProt ID: P08069 IGF1R binds with high affinity to insulin-like growth factor 1 (IGF1) and with lower affinity to IGF2. IGF1 activates IGF1-stimulated downstream signaling cascade through its tyrosine-protein kinase activity.
- EED: symbol S_54; initial 0; levels 0-1. Gene ID: 8726 Embryonic ectoderm development Gene: EED UniProt ID: O75530 EED is a polycomb group (PcG) protein that is apart of the PRC2/EED-EZH2 complex. EED acts as a transcription repressor by methylating 'Lys-9' and 'Lys-27' of histone H3.
- NCOR2: symbol S_55; initial 0; levels 0-1. Nuclear receptor co-repressor 2 Gene ID: 9612 Gene: NCOR2 UniProt ID: Q9Y618 NCOR2 promotes chromatin condensation as a means to mediate the trasncriptional repression of certain nuclear receptors.
- PTCH1: symbol S_56; initial 0; levels 0-1. Patched homolog 1 Gene ID: 5727 Gene: PTCH1 UniProt ID: Q13635 PTCH1 is a receptor for a receptor for sonic hedgehog (SHH) indian hedgehog (IHH) and desert hedgehog (DHH). PTCH1 transduces the hedghog's protein signal by associating with the smoothened protein (SMO). PTCH1 is a suspected tummor suppressor gene.
- ALOX5: symbol S_57; initial 0; levels 0-1. Gene ID: 240 Aarachidonate 5-lipoxygenase UniProt ID: P09917 Gene: ALOX5 ALOX5 initiates leukotriene biosynthesis and therefore is important in inflammatory processes.
- IL10RA: symbol S_58; initial 0; levels 0-1. Interleukin 10 receptor, alpha Gene ID: 3587 Gene: IL10RA UniProt ID: Q13651 IL10RA is a receptor for IL10.
- MAP2K6: symbol S_59; initial 0; levels 0-1. Gene ID: 5608 Mitogen-activated protein kinase kinase 6 Gene: MAP2K6 UniProt ID: P52564 MAP2K6 catalyzes the phosphorylation of a threonine and a tyrosine residue in MAP kinases p38, MAPK11, MAPK12, MAPK13, and MAPK14.
- SKI: symbol S_60; initial 0; levels 0-1. v-ski sarcoma viral oncogene homolog Gene ID: 6497 Gene: SKI UniProt ID: P12755 SKI functions as a repressor of TGF-beta signaling and is suspected to aid in terminal differentiation of skeletal muscle cells.
- INPP5D: symbol S_61; initial 0; levels 0-1. Gene ID: 3635 Inositol polyphosphate-5-phosphatase Gene: INPP5D UniProt ID: Q92835 INPP5D is a negative regulator of B-cell antigen receptor signaling and midiates signaling between FC-gamma-RIIB receptor.
- NFE2L2: symbol S_62; initial 0; levels 0-1. Gene ID: 4780 Nuclear factor (erythroid-derived 2)-like 2 Gene: NFE2L2 UniProt ID: Q16236 NFE2L2 is a transcription activator that coordinates the up-regulation of genes in repsonse of oxidative stress. NFE2L2 binds to the antioxidant response (ARE) elements in the promoter regions of target genes.
- LGALS1: symbol S_63; initial 0; levels 0-1. Gene ID: 3956 Lectin, galactoside-binding, soluble, 1 Gene: LGALS1 UniProt ID: P09382 LGALS1 binds to beta- galactoside and an array pf cpmplex carbohydrates. LGALS1 inhibits CD45 protein phosphatase activity and possibly regulates apoptosis, cell proliferation, and cell differentiation.
- CD69: symbol S_64; initial 0; levels 0-1. Gene ID: 969 Gene: CD69 CD69 molecule UniProt ID: Q07108 CD69 acts as a signal trasmitting receptor in lymphocytes, natural killer cells, and platelets. CD69 also plays a role in lymphocyte proliferation.
- EZH2: symbol S_65; initial 0; levels 0-1. Gene ID: 2146 Enhancer of zeste Gene: EZH2 UniProt ID: Q15910 EZH2 a polycomb group (PcG) protein that acts as the catalytic subunit of the PRC2/EED-EZH2 complex. EZH2 acts as a transcription repressor and is capable of either mono-, di- or trimethylating 'Lys-27' of histone H3 to form H3K27me1.
- CD86: symbol S_66; initial 0; levels 0-1. Gene ID: 942 CD86 molecule Gene: CD86 UniProt ID: P42081 CD86 is a receptor that binds to CD28 or CTLA-4. This interaction activates the costimulatory signal essential for T-lymphocyte proliferation and interleukin-2 production.
- EGR1: symbol S_67; initial 0; levels 0-1. Gene ID: 1958 Early growth response 1 Gene: EGR1 UniProt ID: P18146 EGR1 is a transcription regulator that binds to and activates target genes with the following DNA sequence: 5'-CGCCCCCGC-3'(EGR-site). EGR1 upregulates genes whose products are needed for mitogenesis and differentiation.
- CD27: symbol S_68; initial 0; levels 0-1. CD27 is a receptor for CD70/CD27L. CD27 molecule Gene: CD27 UniProt ID: P26842 Gene ID: 939
- RPS6KA5: symbol S_69; initial 0; levels 0-1. Gene ID: 9252 Ribosomal protein S6 kinase polypeptide 5 Gene: RPS6KA5 UniProt ID: O75582 RPS6KA5 is a serine/theonine kinase that is needed for the stress-induced phosphorylation of transcription factors CREB and ATF1. RPS6KA5 also responds to TNF levels by regulating RELA transcriptional activity.
- OGT: symbol S_70; initial 0; levels 0-1. O-linked N-acetylglucosamine (GlcNAc) transferase (UDP-N-acetylglucosamine-polypeptide-N-acetylglucosaminyl transferase) Gene ID: 8473 Gene: OGT UniProt ID: O15294 OGT is an O-linked N-acetylglucosamine (GlcNAc) transferase that mediates the O-glycosylation of MLL5.